Caption: In the endogenous Notch pathway, the wild-type Notch receptor binds to its ligand, Delta, on an adjacent cell. This binding induces proteolytic cleavage of the intracellular domain (NICD) of the Notch receptor, which is then released. To design a synthetic signaling circuit in which input sensing and cellular response are modifiable, Morsut et al. (2016) replaced the recognition domain of the Notch receptor and the intracellular transcription domain to customize genes targeted by the pathway. The synNotch receptors, consisting of the engineered recognition and effector domains, only retain the transmembrane core domain of the natural Notch receptor
Paper: Engineering Development: From the Repressilator and Toggle Switch to Synthetic Developmental Biology. Margaret S. Saha, et al. Dev Biol. 2025 Oct;526(NA). PMC12357324, F5
Pathway figure: Comparing Synthetic Notch (synNotch) Receptor Mechanism to Endogenous Notch Signaling Pathway (Adapted from Graphical Abstract of Morsut et al. 2016)
